S-adenosyl-L-methionine biosynthesis in Nitrosomonas europaea (strain ATCC 19718 / CIP 103999 / KCTC 2705 / NBRC 14298)

Class: Amino-acid biosynthesis

Sub-pathway: S-adenosyl-L-methionine from L-methionine
Step 1 of 1: S-adenosylmethionine synthase, gene metK (NE0659), UniProt Q82WL2, EC 2.5.1.6
  L-methionine + ATP + H2O = S-adenosyl-L-methionine + phosphate + diphosphate [RHEA:21080]
  Cofactors: Mg(2+), K(+)
  Location: Cytoplasm
  Evidence for the pathway: by sequence model
